(arginine)9-cysteinyl-glutaminyl-cysteinyl-arginyl-arginyl-lysyl-asparagine
Homo sapiens, Comparative Toxicogenomics Database, MeSH C582521

(arginine)9-cysteinyl-glutaminyl-cysteinyl-arginyl-arginyl-lysyl-asparagine results in decreased expression of mRNA:
- MYC (PMID 26833129)

(arginine)9-cysteinyl-glutaminyl-cysteinyl-arginyl-arginyl-lysyl-asparagine results in decreased expression of protein:
- MYC (PMID 26833129)

Interactions in context:
- (arginine)9-cysteinyl-glutaminyl-cysteinyl-arginyl-arginyl-lysyl-asparagine promotes the reaction [(+)-JQ1 compound results in decreased expression of MYC mRNA] (PMID 26833129)
- (arginine)9-cysteinyl-glutaminyl-cysteinyl-arginyl-arginyl-lysyl-asparagine promotes the reaction [(+)-JQ1 compound results in decreased expression of MYC protein] (PMID 26833129)
- (+)-JQ1 compound promotes the reaction [(arginine)9-cysteinyl-glutaminyl-cysteinyl-arginyl-arginyl-lysyl-asparagine results in decreased expression of MYC mRNA] (PMID 26833129)
- (+)-JQ1 compound promotes the reaction [(arginine)9-cysteinyl-glutaminyl-cysteinyl-arginyl-arginyl-lysyl-asparagine results in decreased expression of MYC protein] (PMID 26833129)

Effects on cell and tissue processes:
- (arginine)9-cysteinyl-glutaminyl-cysteinyl-arginyl-arginyl-lysyl-asparagine promotes the reaction [(+)-JQ1 compound results in decreased cell population proliferation], in Lung, Cell Line, Tumor (PMID 26833129)
- (arginine)9-cysteinyl-glutaminyl-cysteinyl-arginyl-arginyl-lysyl-asparagine results in decreased cell population proliferation, in Lung, Cell Line, Tumor (PMID 26833129)
- (+)-JQ1 compound promotes the reaction [(arginine)9-cysteinyl-glutaminyl-cysteinyl-arginyl-arginyl-lysyl-asparagine results in decreased cell population proliferation], in Lung, Cell Line, Tumor (PMID 26833129)
